Prephenate biosynthesis in Escherichia coli O157:H7

Class: Metabolic intermediate biosynthesis

Sub-pathway: prephenate from chorismate
Step 1 of 1: Bifunctional chorismate mutase/prephenate dehydratase, gene pheA (Z3891), UniProt P0A9J9, EC 5.4.99.5, 4.2.1.51
  chorismate = prephenate [RHEA:13897]
  prephenate + H(+) = 3-phenylpyruvate + CO2 + H2O [RHEA:21648]
  Location: Cytoplasm
  Evidence for the pathway: by similarity
